CTNNAs (Catenin (cadherin-associated protein), alpha type)
Signalling relations curated in SPIKE. Organism: Homo sapiens.

Family with members: CTNNA1, CTNNA2, CTNNA3
Upstream: TJP1 activates (+) CTNNAs. Extracted automatically from Kegg XML filespath:hsa04520
Upstream: AFDN activates (+) CTNNAs. Extracted automatically from Kegg XML filespath:hsa04520
Upstream: Actinin activates (+) CTNNAs. Extracted automatically from Kegg XML filespath:hsa04520
Upstream: VCL activates (+) CTNNAs. Extracted automatically from Kegg XML filespath:hsa04520
Upstream: CTNNB1 regulates (effect not stated) CTNNAs. Extracted automatically from Kegg XML filespath:hsa04520
Downstream: CTNNAs activates (+) CTNNB1. Extracted automatically from Kegg XML filespath:hsa04520